Automatic matches of the figure's words to Homo sapiens gene names (unchecked): MIR30E, IGF2, WNT7B, SAMD8, SAMD5, SAMD1, HDAC2, MSX2, RUNX2, HDAC4, CTNNBIP1, ACVR2A, HDAC5, MIR2861, MIR3960, RHOB, STAB2
Automatic matches of the figure's words to Mus musculus gene names (unchecked): Mir30e, alp, Wnt7b, Samd8, Samd5, Samd1, Hdac2, Msx2, Hdac4, Ctnnbip1, Acvr2a, Mir2861, Mir3960, Rhob, Stab2

Caption: Schematic representation of microRNAs in osteogenic transdifferentiation of VSMCs. Upon BMPs binding to the receptor complex, Smad proteins translocate into the nucleus and modulate gene expression transcriptionally by directly interacting with the promoter region of target genes (such as Runx2 and Osterix) or post‐transcriptionally through regulating miRs synthesis. Then, these osteoblast transcription factors regulate opulent bone matrix proteins expression and promote transdifferentiation of VSMCs to osteoblast‐like cells. MicroRNAs regulate osteogenic transdifferentiation of VSMCs through targeting key factors in the BMP/Smad/Runx2 signalling pathway and several inhibitors of osteoblastic differentiation. Besides, some miRs are able to regulate the expression of proteins involved in VSMCs differentiation, migration and contractility. ADAMTS‐7, a disintegrin and metalloproteinase with thrombospondin motifs 7; ACVR2A, A receptor type IIA; ALP, alkaline phosphatase; BMPR, Bone morphogenetic proteins receptor; BMPs, Bone morphogenetic proteins; Cbfβ, core‐binding factor beta; COMP, cartilage oligomeric matrix protein; CTNNBIP1, b‐catenin interacting protein 1; DNMT3a, DNA methyltransferase 3A; Ets1, endothelial transcription factor 1; HDAC2, histone deacetylase 2; HDAC4, histone deacetylase 4; Hoxa2, Homeobox A2; IGF‐2, Insulin‐like growth factor 2; Mef2c, myocyte enhancer factor 2C; MMP2, matrix metallopeptidase 2; RhoB, ras homolog gene family member B; SATB2, Special AT‐rich sequence‐binding protein 2; Wnt, wingless‐type MMTV integration site; α‐SMA, smooth muscle actin‐α. stimulation; inhibition
Paper: MicroRNAs are critical in regulating smooth muscle cell mineralization and apoptosis during vascular calcification. Shan‐shan Wang, et al. J Cell Mol Med. 2020 Dec;24(23):13564-13572. PMC7754013, F1
Pathway figure: MicroRNAs in osteogenic transdifferentiation of VSMCs
